# CFD
Organism: Homo sapiens
Identifier: P00746
Protein name: Complement factor D

Regulation collected from pathway and interaction resources:
- Binding partners, no direction known: CFD [HINT, HPRD; PMID 10022823, 15299948, 2023254, 21205667, 24598742, 27994744, 29795765, 30995036, 36272185, 8289289]

Intercellular roles and location: extracellular, intracellular, receptor, secreted, secreted enzyme, secreted peptidase